Reaction: ROH + H2O = RH + H2O2
Not balanced or not checked.
Compounds:
- ROH (MNXM162349; keggC:C01335), H4O*, charge 0, SMILES [H]O[*]([H])([H])[H]
- H2O (WATER; mnx:WATER), H2O, charge 0, SMILES [H]O[H]
- RH (MNXM730255; seedM:cpd11855), *, charge 0, SMILES [*]
- H2O2 (MNXM732620; chebi:16240), H2O2, charge 0, SMILES [H]OO[H]

The same reaction in each source database:
- ModelSEED: H2O2 + RH = H2O + ROH

Names: substrate:hydrogen peroxide oxidoreductase (RH-hydroxylating or -epoxidising); R09507; unspecific peroxygenase
EC numbers: 1.11.2.1 (unspecific peroxygenase)
Source identifiers: ModelSEED rxn16349
MetaNetX MNXR173738
